PDPN: innate immunity interactions
Curated in InnateDB. Organism: Homo sapiens.

- PDPN interacts with LGALS8 (physical association). pull down, endothelial cell, skin, PMID 19268462